Apoptotic execution phase

Organism: Homo sapiens
Source: Reactome R-HSA-75153; GO: execution phase of apoptosis (GO:0097194)

In the execution phase of apoptosis, effector caspases cleave vital cellular proteins leading to the morphological changes that characterize apoptosis. These changes include destruction of the nucleus and other organelles, DNA fragmentation, chromatin condensation, cell shrinkage and cell detachment and membrane blebbing (reviewed in Fischer et al., 2003).
PMID: 12655297

Part of: Apoptosis
Child pathways:
- Apoptotic cleavage of cellular proteins
- Apoptosis induced DNA fragmentation
- Stimulation of the cell death response by PAK-2p34

Steps (the source gives no order):

(1) Mitochondrial recruitment of Drp1
DNM1L [cytosol] -> DNM1L [mitochondrial outer membrane]
Activated by: BCAP31(2-164) [endoplasmic reticulum membrane]
Adenoviral expression of the BAP31 cleavage product, p20 causes early release of Ca2+ from the ER, concomitant uptake of Ca2+ into mitochondria, and recruitment of Drp1 to the mitochondria (Breckenridge et al., 2003). Drp1 mediates scission of the outer mitochondrial membrane, resulting in dramatic fragmentation and fission of the mitochondrial network.
PMID: 12668660
Follows, from another pathway: Caspase mediated cleavage of BAP31 (in Apoptotic cleavage of cellular proteins)

(2) Translocation of active caspase-8 to the mitochondrial membrane
active caspase-8 [cytosol] -> active caspase-8 [mitochondrial outer membrane]
Active caspase 8 associates with the membranes during apoptosis caused by multiple stimuli (Chandra et al., 2004). OMM-localized active caspase 8 can activate cytosolic caspase 3 and ER-localized BAP31 (Chandra et al., 2004) .
Where:
  active caspase-8 = complex of 2 Caspase-8 dimer
  Caspase-8 dimer = complex of CASP8(385-479), CASP8(217-374)
PMID: 15254227
Follows, from another pathway: Caspase-8 processing within TLR4 complex (in TRIF-mediated programmed cell death); Caspase-8 processing in the DISC (in Ligand-dependent caspase activation)
Leads on, in another pathway, to: Caspase mediated cleavage of BAP31 (in Apoptotic cleavage of cellular proteins)

(3) Nuclear translocation of catalytic domain of Mst3
STK24(1-325) [cytosol] -> STK24(1-325) [nucleoplasm]
Proteolytic cleavage of the COOH-terminal domain of Mst3 by caspases promotes nuclear translocation of the catalytic domain (Huang et al., 2002).
PMID: 12107159
Follows, from another pathway: Caspase-mediated cleavage of MST3 (in Apoptotic cleavage of cellular proteins)

Genes (sub-pathways included) (52): ACIN1, ADD1, APC, BCAP31, BIRC2, BMX, CASP3, CASP6, CASP7, CASP8, CDH1, CLSPN, CTNNB1, DBNL, DFFA, DFFB, DNM1L, DSG1, DSG2, DSG3, DSP, FNTA, GAS2, GSN, H1-0, H1-1, H1-2, H1-3, H1-4, H1-5, HMGB1, HMGB2, KPNA1, KPNB1, LMNA, LMNB1, MAPT, OCLN, PAK2, PKP1, PLEC, PRKCD, PRKCQ, PTK2, ROCK1, SATB1, SPTAN1, STK24, STK26, TJP1, TJP2, VIM